Organism: Streptococcus thermophilus CNRZ1066
Source: RegPrecise 3
Regulator type: Transcription factor
Regulation mode: repressor
Size: 10 genes in 3 operons
Method: comparative genomics reconstruction; positions are relative to the first gene's start codon

Regulated operons:
Operon fhs
  Site: AAAACCGAACATT at -94 (score 5.2)
  fhs (str0791): Formate--tetrahydrofolate ligase (EC 6.3.4.3)
Operon purC-purL-purF-purM-purN-purH
  Sites: AAATCCGAACGTT at -109 (score 4.9); AAAGGCGAACGAT at -16 (score 4.6)
  purC (str0030): Phosphoribosylaminoimidazole-succinocarboxamide synthase (EC 6.3.2.6)
  purL (str0031): Phosphoribosylformylglycinamidine synthase, synthetase subunit (EC 6.3.5.3) / Phosphoribosylformylglycinamidine synthase, glutamine amidotransferase subunit (EC 6.3.5.3)
  purF (str0032): Amidophosphoribosyltransferase (EC 2.4.2.14)
  purM (str0033): Phosphoribosylformylglycinamidine cyclo-ligase (EC 6.3.3.1)
  purN (str0034): Phosphoribosylglycinamide formyltransferase (EC 2.1.2.2)
  purH (str0035): IMP cyclohydrolase (EC 3.5.4.10) / Phosphoribosylaminoimidazolecarboxamide formyltransferase (EC 2.1.2.3)
Operon purD-purE-purK
  Site: ATCTCCGAACAAA at -121 (score 3.8)
  purD (str0040): Phosphoribosylamine--glycine ligase (EC 6.3.4.13)
  purE (str0041): Phosphoribosylaminoimidazole carboxylase catalytic subunit (EC 4.1.1.21)
  purK (str0042): Phosphoribosylaminoimidazole carboxylase ATPase subunit (EC 4.1.1.21)

Regulon: PurR regulon
Biological process: Purine metabolism
Effector: 5-phosphoribosyl 1-pyrophosphate
Regulator family: PurR
Regulator locus tag: str1793
Regulog: PurR - Streptococcaceae
